Organism: Burkholderia vietnamiensis (strain G4 / LMG 22486) (Burkholderia cepacia (strain R1808))

Member: Lipoprotein signal peptidase, gene lspA (Bcep1808_2591), UniProt A4JH33, EC 3.4.23.36
  Release of signal peptides from bacterial membrane prolipoproteins. Hydrolyzes -Xaa-Yaa-Zaa-|-(S,diacylglyceryl)Cys-, in which Xaa is hydrophobic (preferably Leu), and Yaa (Ala or Ser) and Zaa (Gly or Ala) have small, neutral side chains.
  Location: Cell inner membrane; Multi-pass membrane protein
  Evidence for the pathway: by sequence model

Pathway: lipoprotein biosynthesis (signal peptide cleavage) (protein modification) in Burkholderia vietnamiensis (strain G4 / LMG 22486) (Burkholderia cepacia (strain R1808)).
